Glycerol degradation via glycerol kinase pathway in Trichormus variabilis (strain ATCC 29413 / PCC 7937) (Anabaena variabilis)

Class: Polyol metabolism

Sub-pathway: sn-glycerol 3-phosphate from glycerol
Step 1 of 1: Glycerol kinase, gene glpK (Ava_4817), UniProt Q3M3M2, EC 2.7.1.30
  glycerol + ATP = sn-glycerol 3-phosphate + ADP + H(+) [RHEA:21644]
  Regulation: Inhibited by fructose 1,6-bisphosphate (FBP).
  Evidence for the pathway: by sequence model
